1,24-dihydroxyvitamin D2
Rattus norvegicus, Comparative Toxicogenomics Database, MeSH C063087

1,24-dihydroxyvitamin D2 results in increased expression of mRNA:
- Atp2b1, Cyp24a1 (PMID 10927029)
